MNXR187646: reaction in the MetaNetX namespace

Reaction: UDP + H(+) + beta-D-glucuronosyl-2-methyl-4-(3-methyl-1,4-dioxonaphthalen-2-yl)butanoate = UDP-alpha-D-glucuronate + 5C-aglycone
Mass and charge balanced.
EC numbers: 2.4.1

The same reaction in each source database:
- MetaCyc RXN-19678: UDP-alpha-D-glucuronate + 2-methyl-4-(3-methyl-1,4-dioxonaphthalen-2-yl)butanoate => beta-D-glucuronosyl-2-methyl-4-(3-methyl-1,4-dioxonaphthalen-2-yl)butanoate + UDP
- ModelSEED rxn47802: H+ + UDPglucuronate + 2-methyl-4-(3-methyl-1,4-dioxonaphthalen-2-yl)butanoate = UDP + D-glucuronosyl-2-methyl-4-(3-methyl-1,4-dioxonaphthalen-2-yl)butanoate
